Reaction: 3,7-Dimethyluric acid + H2O2 = H(+) + O2 + theobromine + H2O
Mass and charge balanced.

The same reaction in each source database:
- ModelSEED: H2O + O2 + Theobromine = H2O2 + 3,7-Dimethyluric acid

Names: 3,7-dimethylxanthine:oxygen oxidoreductase; R07978; theobromine oxidase; xanthine oxidase
EC numbers: 1.17.3.2 (xanthine oxidase)
Source identifiers: ModelSEED rxn07768
MetaNetX MNXR196100
